GluR1 homomer complex
Rattus norvegicus, CORUM

Ser831 phosphorylation of GluR1 by CaMKII enhances the single-channel conductance of GluR1 homomers, and this tightly correlates with the increased channel conductance of synaptic AMPARs during LTP (long-term potentiation).

Functions: cation transmembrane transporter activity; cation transport; ion channel activity; synaptic transmission; learning or memory
Cell line: hippocampal neurons
Purification: coimmunoprecipitation
Reference: PMID 15924137

Subunits (1):
- Gria1 (glutamate ionotropic receptor AMPA type subunit 1): Glutamate receptor 1
